One subsystem of iJN1463, a genome-scale metabolic model of Pseudomonas putida KT2440: 10 reactions and 48 genes.

1. Cytochrome oxidase bd (ubiquinol-8: 2 protons) (periplasm)
   2 H+ [cytosol] + 0.5 O2 [cytosol] + Ubiquinol-8 [cytosol] => H2O [cytosol] + 2 H+ [periplasm] + Ubiquinone-8 [cytosol]
   Genes: cioB and cioA

2. Cytochrome oxidase bo3 (ubiquinol-8: 4 protons) (periplasm)
   4 H+ [cytosol] + 0.5 O2 [cytosol] + Ubiquinol-8 [cytosol] => H2O [cytosol] + 4 H+ [periplasm] + Ubiquinone-8 [cytosol]
   Genes: cyoA and cyoB and cyoC and cyoD

3. NADH dehydrogenase (ubiquinone-8 & 3 protons) (periplasm), EC 1.6.5.3
   4 H+ [cytosol] + NADH [cytosol] + Ubiquinone-8 [cytosol] => 3 H+ [periplasm] + NAD+ [cytosol] + Ubiquinol-8 [cytosol]
   Genes: nuoA and nuoB and nuoC and nuoE and nuoF and nuoG and nuoH and nuoI and nuoJ and nuoK and nuoL and nuoM and nuoN

4. NADH dehydrogenase (ubiquinone-8 )
   H+ + NADH + Ubiquinone-8 => NAD+ + Ubiquinol-8  (cytosol)
   Genes: ndh or PP_3720

5. NAD transhydrogenase, EC 1.6.1.3, 1.6.1.2, 1.6.1.1
   NAD+ + NADPH => NADH + NADP+  (cytosol)
   Genes: (pntB and pntAA) or sthA

6. NAD(P) transhydrogenase (periplasm), EC 1.6.1.1
   2 H+ [periplasm] + NADH [cytosol] + NADP+ [cytosol] => 2 H+ [cytosol] + NAD+ [cytosol] + NADPH [cytosol]
   Genes: (pntB and pntAA) or sthA

7. ATP synthase (four protons for one ATP) (periplasm), EC 3.6.3.14
   ADP [cytosol] + 4 H+ [periplasm] + Phosphate [cytosol] <=> ATP [cytosol] + H2O [cytosol] + 3 H+ [cytosol]
   Genes: (atpF and atpE and atpB) and (atpC and atpD and atpG and atpA and atpH) and atpI

8. Ubiquinol   cytochrome c reductase
   2 Ferricytochrome c [cytosol] + 2 H+ [cytosol] + Ubiquinol-8 [cytosol] => 2 Ferrocytochrome c [cytosol] + 2 H+ [periplasm] + Ubiquinone-8 [cytosol]
   Genes: petA and petB and petC

9. Cytochrome c oxidase aa3  2 protons1 electron    periplasm
   2 Ferrocytochrome c [cytosol] + 2 H+ [cytosol] + 0.5 O2 [cytosol] => 2 Ferricytochrome c [cytosol] + H2O [cytosol] + 2 H+ [periplasm]
   Genes: PP_0103 and ctaD and PP_0105 and PP_0106

10. Cytochrome c oxidase bb3  05 protons1 electron    periplasm
   2 Ferrocytochrome c [cytosol] + H+ [cytosol] + 0.5 O2 [cytosol] => 2 Ferricytochrome c [cytosol] + H2O [cytosol] + H+ [periplasm]
   Genes: (ccoN-I and ccoO-I and ccoQ-I and ccoP-I) or (ccoN-II and ccoO-II and ccoQ-II and ccoP-II)

Subsystem: Oxidative Phosphorylation